Reactions and enzymes of one metabolic pathway
- patchoulol synthase (EC 4.2.3.70): (2E,6E)-farnesyl diphosphate + H2O = patchoulol + diphosphate
   note: natural substrates
   ids: MetaCyc RXN-10600; BRENDA BR49553,BS444068
-  (EC 4.2.3): (2E,6E)-farnesyl diphosphate = diphosphate + beta-patchoulene
   note: natural substrates
   ids: MetaCyc RXN-10601
-  (EC 4.2.3): (2E,6E)-farnesyl diphosphate = diphosphate + gamma-patchoulene
   note: natural substrates
   ids: MetaCyc RXN-10602
-  (EC 4.2.3): (2E,6E)-farnesyl diphosphate = diphosphate + alpha-patchoulene
   note: natural substrates
   ids: MetaCyc RXN-10603
-  (EC 4.2.3): (2E,6E)-farnesyl diphosphate = seychellene + diphosphate
   note: natural substrates
   ids: MetaCyc RXN-13522
Gene names in square brackets are Swiss-Prot proteins with that EC number.

Pathway: patchoulol biosynthesis (MetaCyc pathway; reactions matched in BKMS-react)